Costunolide (cpd06277) in ModelSEED biochemistry

formula C15H20O2, charge 0, mass 232.0; SMILES C=C1C(=O)O[C@@H]2/C=C(\C)CC/C=C(\C)CC[C@@H]12; InChIKey HRYLQFBHBWLLLL-AHNJNIBGSA-N

Synonyms: (+)-Costunolide; (+)-costunolide; (+)-costunolide (12,6alpha); (10S,1R)-3,7-dimethyl-11-methylene-13-oxabicyclo[8.3.0]trideca-2,6-dien-12-one; (3aS,6E,10E)-3-methylene-6,10-dimethyl-2,3,3abeta,4,5,8,9,11aalpha-octahydrocyclodeca[b]furan-2-one; (3aS,6E,10E,11aR)-6,10-dimethyl-3-methylene-3a,4,5,8,9,11a-hexahydrocyclodeca[b]furan-2(3H)-one; (3aS,6E,10E,11aR)-6,10-dimethyl-3-methylidene-3a,4,5,8,9,11a-hexahydrocyclodeca[b]furan-2(3H)-one; (E,E)-6-alpha-Hydroxygermacra-1(10),4,11(13)-trien-12-oic acid gamma-lactone

KEGG C09382; MetaCyc CPD-9410; ChEBI 3900

Formed in:
- NADPH + O2 + 2 H+ + Germacrene A acid => 2 H2O + NADP + Costunolide (rxn16419, EC 1.14.13.120)
- H+ + 6alpha-germacrene A acid => H2O + Costunolide (rxn45592)
- O2 + Germacrene A acid + Reduced flavin <=> 2 H2O + Costunolide + Flavin (rxn48032, EC 1.14.14.150)
- O2 + Germacrene A acid + reduced [NADPH--hemoprotein reductase] <=> 2 H2O + Costunolide + oxidized [NADPH--hemoprotein reductase] (rxn49818)
Consumed in:
- O2 + Costunolide + Reduced flavin <=> H2O + H+ + Flavin + 3beta-hydroxycostunolide (rxn42201)
- O2 + Costunolide + Reduced flavin <=> H2O + H+ + Flavin + parthenolide (rxn43322)
- O2 + Costunolide + reduced [NADPH--hemoprotein reductase] <=> H2O + H+ + parthenolide + oxidized [NADPH--hemoprotein reductase] (rxn55028)
- O2 + Costunolide + reduced [NADPH--hemoprotein reductase] <=> H2O + H+ + 3beta-hydroxycostunolide + oxidized [NADPH--hemoprotein reductase] (rxn55029)